WNT3A (wingless-type MMTV integration site family, member 3A)
Signalling relations curated in SPIKE. Organism: Homo sapiens.

- Member of: WNT (family)
- Interacts with: RYK (IP) [PMID 15454084]; FZD1 [PMID 11029007]; LRP6 [PMID 12897152]